Organism: Archaeoglobus fulgidus (strain ATCC 49558 / DSM 4304 / JCM 9628 / NBRC 100126 / VC-16)

Member: 3-phosphoshikimate 1-carboxyvinyltransferase, gene aroA (AF_1497), UniProt O28775, EC 2.5.1.19
  3-phosphoshikimate + phosphoenolpyruvate => 5-O-(1-carboxyvinyl)-3-phosphoshikimate + phosphate [RHEA:21256]
  Location: Cytoplasm
  Evidence for the pathway: by sequence model

Sub-pathway: chorismate from D-erythrose 4-phosphate and phosphoenolpyruvate
Step 3 of 7: 3-dehydroquinate dehydratase, gene aroD (AF_0228), UniProt O30011, EC 4.2.1.10
  3-dehydroquinate = 3-dehydroshikimate + H2O [RHEA:21096]
  Evidence for the pathway: by sequence model
Step 4 of 7: Shikimate dehydrogenase (NADP(+)), gene aroE (AF_2327), UniProt O27957, EC 1.1.1.25
  shikimate + NADP(+) = 3-dehydroshikimate + NADPH + H(+) [RHEA:17737]
  Function: Involved in the biosynthesis of the chorismate, which leads to the biosynthesis of aromatic amino acids. Catalyzes the reversible NADPH linked reduction of 3-dehydroshikimate (DHSA) to yield shikimate (SA).
  Evidence for the pathway: by sequence model
Step 5 of 7: Shikimate kinase, gene aroK (AF_0520), UniProt O29730, EC 2.7.1.71
  shikimate + ATP = 3-phosphoshikimate + ADP + H(+) [RHEA:13121]
  Location: Cytoplasm
Step 7 of 7: Chorismate synthase, gene aroC (AF_0670), UniProt O29587, EC 4.2.3.5
  5-O-(1-carboxyvinyl)-3-phosphoshikimate = chorismate + phosphate [RHEA:21020]
  Cofactors: FMNH2
  Evidence for the pathway: by sequence model

Pathway: chorismate biosynthesis (metabolic intermediate biosynthesis) in Archaeoglobus fulgidus (strain ATCC 49558 / DSM 4304 / JCM 9628 / NBRC 100126 / VC-16).
